Kinetic measurements of one enzymatic reaction
Homo sapiens: With 2-oxoglutarate as one donor, and incorporation of one atom of oxygen into each donor (EC 1.14.11), KDM1A (O60341). Source: Human histone demethylase LSD1 reads the histone code (PMID 16223729).
  forward direction; cofactor FAD
  forward direction; inhibited by Histone H3-peptide; cofactor FAD
  forward direction; inhibited by Histone H3-[monomethyl]K4-[phospho]S10; cofactor FAD

Reaction: H2O + O2 + Histone H3-[monomethyl]K4 <-> H2O2 + Formaldehyde + Histone H3-K4 (SABIO-RK)